Organism: Homo sapiens

Regulation collected from pathway and interaction resources:
1. IFNA2 (Interferon alpha-2) activates [this complex] [SIGNOR; PMID 22171011]
2. JAK1 (Tyrosine-protein kinase JAK1) activates [this complex] [KEGG-MEDICUS, SIGNOR; PMID 15120645]
3. KPNB1 (Importin subunit beta-1) activates [this complex] [SIGNOR; PMID 17596301]
4. TYK2 (Non-receptor tyrosine-protein kinase TYK2) activates [this complex] [KEGG-MEDICUS, SIGNOR; PMID 15120645]
5. Signalling regulators without a cited paper, each inhibits [this complex]: SOCS3 [KEGG-MEDICUS]

Intercellular roles and location: intracellular

Target: IRF9+STAT1+STAT2
Identifier: complex of P42224_P52630_Q00978